AMG 221
Mus musculus, Comparative Toxicogenomics Database, MeSH C541878

AMG 221 results in decreased expression of protein:
- Ins1 (PMID 21786805)
